PdxW regulon
Ralstonia pickettii 12J, RegPrecise 3

Biological process: Pyridoxine/pyridoxal homeostasis
Effector: Pyridoxal-5-phosphate
Regulator family: GntR/MocR
Regulator locus tag: Rpic_3403
Regulog: PdxW - Ralstonia
Regulator type: Transcription factor
Size: 2 genes in 2 operons
Method: comparative genomics reconstruction; positions are relative to the first gene's start codon

Regulated operons:
Operon pdxO
  Site: CGTGGCTCCAA-(13)-GATGGGTCTAC-(2)-ATGGTGCCACG at -92 (score 11.5)
  pdxO (Rpic_3402): Pyridoxamine 5'-phosphate oxidase-related, FMN-binding
Operon PF00583
  Site: TGTGGCTCTAT-(13)-CATGGCTCTTT-(2)-ATGGGGCCAGA at -98 (score 11.2)
  PF00583 (Rpic_4033): GCN5-related N-acetyltransferase (GNAT) domain
